The VEGF/VEGFR/HIF-1A signaling pathway and the effects of melatonin treatment leading to the activation or repression of downstream molecules in OC cell
Melatonin Reduces Angiogenesis in Serous Papillary Ovarian Carcinoma of Ethanol-Preferring Rats. Yohan Ricci Zonta, et al. Int J Mol Sci. 2017 Apr;18(4):763. PMC5412347, F7

Schematic representation of the VEGF/VEGFR/HIF-1α signaling pathway and the effects of melatonin treatment leading to the activation or repression of downstream molecules in OC cell. This activation seems to be mediated by MT1 and possibly via clock genes. Intracellular signaling results in the phosphorylation cascade and, under normoxia, HIF-1α is degraded via the proteasome pathway. Otherwise, under hypoxia condition, the stabilized HIF-1α is translocated to the nucleus to promote the transactivation of target genes related to tumor progression/differentiation, angiogenesis, and vasomotion. VEGF, VEGFR2, HIF-1α, and TGFβ1 are downregulated by Mel and/or the association EtOH+Mel. Melatonin therapy also positively regulated MT1 expression in OC.

Text mining of the figure suggests these Homo sapiens genes: ME1, CLOCK, TGFB1, SMAD3, SMAD2
Text mining of the figure suggests these Mus musculus genes: Me1, Mt1, Clock, Hif1a, oh, Tgfb1, Smad3, Smad2
